MNXR197056: ALG6

Reaction: CPD-5168 + a dolichyl beta-D-glucosyl phosphate = CPD-5169 + H(+) + C80 dolichol phosphate
Mass and charge balanced.
Compounds:
- CPD-5168 (MNXM1370959; seedM:cpd24561), C150H248N2O62P2, charge -2, SMILES CC(=O)N[C@H]1[C@H](O[C@H]2[C@H](O)[C@@H](NC(C)=O)[C@@H](OP(=O)([O-])OP(=O)([O-])OCCC(C)CC/C=C(/C)CC/C=C(/C)CC/C=C(/C)CC/C=C(/C)CC/C=C(/C)CC/C=C(/C)CC/C=C(/C)CC/C=C(/C)CC/C=C(/C)CC/C=C(/C)CC/C=C(/C)CC/C=C(/C)CC/C=C(\C)CC/C=C(\C)CCC=C(C)C)O[C@@H]2CO)O[C@H](CO)[C@@H](O[C@@H]2O[C@H](CO[C@H]3O[C@H](CO[C@H]4O[C@H](CO)[C@@H](O)[C@H](O)[C@@H]4O[C@H]4O[C@H](CO)[C@@H](O)[C@H](O)[C@H]4O)[C@@H](O)[C@H](O[C@H]4O[C@H](CO)[C@@H](O)[C@H](O)[C@@H]4O[C@@H]4O[C@H](CO)[C@@H](O)[C@H](O)[C@@H]4O)[C@@H]3O)[C@@H](O)[C@H](O[C@H]3O[C@@H](CO)[C@@H](O)[C@H](O)[C@@H]3O[C@H]3O[C@H](CO)[C@@H](O)[C@H](O)[C@@H]3O[C@H]3O[C@H](CO)[C@@H](O)[C@H](O)[C@@H]3O)[C@@H]2O)[C@@H]1O
- a dolichyl beta-D-glucosyl phosphate (MNXM728545; metacycM:CPD-166), C86H142O9P, charge -1, SMILES CC(C)=CCC/C(C)=C/CC/C(C)=C/CC/C(C)=C\CC/C(C)=C\CC/C(C)=C\CC/C(C)=C\CC/C(C)=C\CC/C(C)=C\CC/C(C)=C\CC/C(C)=C\CC/C(C)=C\CC/C(C)=C\CC/C(C)=C\CC/C(C)=C\CCC(C)CCOP(=O)([O-])O[C@@H]1O[C@H](CO)[C@@H](O)[C@H](O)[C@H]1O
- CPD-5169 (MNXM1370986; seedM:cpd24562), C156H258N2O67P2, charge -2, SMILES CC(=O)N[C@H]1[C@H](O[C@H]2[C@H](O)[C@@H](NC(C)=O)[C@@H](OP(=O)([O-])OP(=O)([O-])OCCC(C)CC/C=C(/C)CC/C=C(/C)CC/C=C(/C)CC/C=C(/C)CC/C=C(/C)CC/C=C(/C)CC/C=C(/C)CC/C=C(/C)CC/C=C(/C)CC/C=C(/C)CC/C=C(/C)CC/C=C(/C)CC/C=C(\C)CC/C=C(\C)CCC=C(C)C)O[C@@H]2CO)O[C@H](CO)[C@@H](O[C@@H]2O[C@H](CO[C@H]3O[C@H](CO[C@H]4O[C@H](CO)[C@@H](O)[C@H](O)[C@@H]4O[C@H]4O[C@H](CO)[C@@H](O)[C@H](O)[C@@H]4O)[C@@H](O)[C@H](O[C@H]4O[C@H](CO)[C@@H](O)[C@H](O)[C@@H]4O[C@H]4O[C@H](CO)[C@@H](O)[C@H](O)[C@@H]4O)[C@@H]3O)[C@H](O)[C@H](O[C@H]3O[C@H](CO)[C@H](O)[C@H](O)[C@@H]3O[C@H]3O[C@@H](CO)[C@@H](O)[C@H](O)[C@@H]3O[C@H]3O[C@H](CO)[C@@H](O)[C@H](O[C@H]4O[C@H](CO)[C@@H](O)[C@H](O)[C@H]4O)[C@@H]3O)[C@@H]2O)[C@@H]1O
- H(+) (MNXM1; mnx:PROTON), H, charge 1, SMILES [H+]
- C80 dolichol phosphate (MNXM731232; metacycM:CPD-17833), C80H131O4P, charge -2, SMILES CC(C)=CCC/C(C)=C/CC/C(C)=C/CC/C(C)=C\CC/C(C)=C\CC/C(C)=C\CC/C(C)=C\CC/C(C)=C\CC/C(C)=C\CC/C(C)=C\CC/C(C)=C\CC/C(C)=C\CC/C(C)=C\CC/C(C)=C\CC/C(C)=C\CCC(C)CCOP(=O)([O-])[O-]
EC numbers: 2.4.1.267 (dolichyl-P-Glc:Man9GlcNAc2-PP-dolichol alpha-1,3-glucosyltransferase)

The same reaction in each source database:
- ModelSEED rxn24095 (ALG6; Dol-P-Glc:Man9GlcNAc2-PP-Dol alpha-1,3-glucosyltransferase; RXN-5470.c): CPD-166 + CPD-5168 = H+ + CPD-5169 + DOLICHOLP
- ModelSEED rxn24096 (ALG6; Dol-P-Glc:Man9GlcNAc2-PP-Dol alpha-1,3-glucosyltransferase; RXN-5470.r): CPD-166 + CPD-5168 = H+ + CPD-5169 + DOLICHOLP
